Target: sodium/potassium-transporting ATPase subunit α-1
Class: transporter
Family: Na+/K+-ATPases
Genes: human ATP1A1; mouse Atp1a1; rat Atp1a1

Ligands:
- Approved drug: acetyldigitoxin (inhibitor, inhibition, family selective; human)
- Approved drug: deslanoside (inhibitor, inhibition, family selective; human)
- Approved drug: digitoxin (inhibitor, inhibition, family selective; human)
- Approved drug: digitoxin (inhibitor, inhibition, family selective; pIC50 8.1; dog; PMID 8421289)
- Approved drug: digoxin (inhibitor, inhibition, family selective; human)
- Approved drug: digoxin (inhibitor, inhibition, family selective; pIC50 6.4; dog; PMID 12904068)